Relations of Homo sapiens HK1 in Recon X, through Pathway Commons
Pathway Commons derived these pairs by rule from the database's reactions. Any PMIDs belong to those reactions, and may not test the pair.

HK1 catalyses a step that follows the step catalysed by GANC [PMID 1637300, 7018580, 12370436]; GBA1 [PMID 1637300, 15982918]; MAN2C1; PGGHG; PYGB [PMID 3346228]; PYGL [PMID 3346228]; PYGM [PMID 3346228]; SLC2A1 [PMID 1701966, 1756912, 1871135, 1918382, 2182619, 2656669 and 57 more]; SLC2A10 [PMID 1701966, 1756912, 1871135, 1918382, 2182619, 2656669 and 56 more]; SLC2A11 [PMID 1634504, 1695905, 1701966, 2182619, 2656669, 3103217 and 26 more]; SLC2A12 [PMID 1701966, 1756912, 1871135, 1918382, 2182619, 2656669 and 56 more]; SLC2A14 [PMID 1701966, 1756912, 1871135, 1918382, 2182619, 2656669 and 56 more]; SLC2A2 [PMID 1634504, 1695905, 1701966, 1756912, 1871135, 1918382 and 59 more]; SLC2A3 [PMID 1701966, 1756912, 1871135, 1918382, 2182619, 2656669 and 56 more]; SLC2A4 [PMID 1701966, 1756912, 1871135, 1918382, 2182619, 2656669 and 56 more]; SLC2A5 [PMID 1634504, 1695905, 1701966, 2182619, 3399500, 8419132 and 9 more]; SLC2A6 [PMID 1701966, 1756912, 1871135, 1918382, 2182619, 2656669 and 56 more]; SLC2A7 [PMID 1634504, 1695905, 1701966, 2182619, 2656669, 3103217 and 26 more]; SLC2A8 [PMID 1634504, 1695905, 1701966, 1756912, 1871135, 1918382 and 59 more]; SLC2A9 [PMID 1701966, 2182619, 2656669, 3103217, 3170580, 3399500 and 23 more]; SLC5A1 [PMID 1415574, 1871135, 2490366, 7150652, 7655856, 8063771 and 19 more]; SLC5A10 [PMID 1372904, 1415574, 7537337, 7789985, 8282810, 11133510 and 3 more]; SLC5A12 [PMID 1372904, 1415574, 7537337, 7789985, 8282810, 11133510 and 3 more]; SLC5A2 [PMID 1372904, 1415574, 1871135, 7150652, 7537337, 7655856 and 19 more]; SLC5A3 [PMID 1372904, 1415574, 7537337, 7789985, 8282810, 11133510 and 3 more].
HK1 catalyses a step that follows the step catalysed by SLC5A9 [PMID 1372904, 1415574, 1871135, 7150652, 7537337, 7655856 and 19 more]; SORD [PMID 14965227].
HK1 catalyses a step that precedes the step catalysed by ALDH5A1 [PMID 4276999, 11945275]; G6PD [PMID 1637300, 1871135, 4382012, 5666113, 7150652, 8119488 and 10 more]; GFPT1 [PMID 1460020, 10198162, 11842094]; GFPT2 [PMID 1460020, 10198162, 11842094]; GNPDA1 [PMID 9714720]; GNPDA2 [PMID 9714720]; GNPNAT1; GPI [PMID 2241164, 8530082, 19064002]; ISYNA1 [PMID 1637300, 12941308, 15024000]; KIAA0319 [PMID 4276999, 11945275]; MPI; NANS [PMID 10749855]; PFKFB1; PFKFB2; PFKFB3; PFKFB4; PFKL; PFKM; PFKP; PGM1 [PMID 1637300, 1871135, 2533352, 4829444, 7150652, 7902568 and 9 more]; PGM2 [PMID 1637300, 2533352, 4829444]; PMM1; TALDO1; TKT; TKTL2.
HK1 controls consumption of D-fructose; D-glucopyranose [PMID 1637300]; D-glucosamine; D-mannose.
HK1 controls production of D-fructose 6-phosphate(2-); D-glucopyranose 6-phosphate(2-); D-glucosamine 6-phosphate; D-mannose 6-phosphate.